Relations of Homo sapiens TRIM49 in Comparative Toxicogenomics Database, through Pathway Commons
Gene-to-gene relations here were derived automatically, often by joining two papers through a shared chemical. They need not mean that one gene acts on the other.

TRIM49 is affected by 2-palmitoylglycerol [PMID 37199045]; CGP 52608 [PMID 28238834]; aflatoxin B1 [PMID 30157460]; benzo[a]pyrene [PMID 22316170, 27901495]; cadmium atom [PMID 24376830].
TRIM49 is in a complex with RORA.